Ighg2c: innate immunity interactions
Curated in InnateDB. Organism: Mus musculus.

- Irf5 interacts with Ighg2c (physical association; Ighg2c dna). chromatin immunoprecipitation assay, B cell, PMID 20479222